SLC25A30 (Homo sapiens): relations recorded in Comparative Toxicogenomics Database
This database curates links between chemicals and genes. Its gene-to-gene pairs are inferred by rule, often only because both genes are linked to the same chemical, so the cited papers may not show a direct effect.

SLC25A30 has its expression controlled by NOG [PMID 27188386].
SLC25A30 is affected by 17beta-estradiol [PMID 21185374]; 2,3,7,8-tetrachlorodibenzodioxine [PMID 18172886, 20106945, 21632981, 26232522, 33387578]; Lactic Acid [PMID 30851411]; Rosiglitazone [PMID 25572481]; amiodarone [PMID 19774075]; benzo[a]pyrene [PMID 19770486, 27901495, 32234424, 32417428]; cisplatin [PMID 27392435]; cyclosporin A [PMID 25562108]; disodium selenite [PMID 24383545]; dorsomorphin [PMID 27188386]; entinostat [PMID 27188386]; methylmercury chloride [PMID 23179753, 27188386]; nickel sulfate [PMID 22714537]; paracetamol [PMID 25704631, 29067470, 33387578]; perfluorooctanoic acid [PMID 19162173, 32588087]; quercetin [PMID 21632981]; sunitinib [PMID 31533062]; trichostatin A [PMID 24935251, 28542535]; valproic acid [PMID 19101580, 23179753, 24383497, 24935251, 25979313, 26272509 and 2 more]; vorinostat [PMID 27188386].